IGLV1-51 (Homo sapiens): relations recorded in Comparative Toxicogenomics Database
This database curates links between chemicals and genes. Its gene-to-gene pairs are inferred by rule, often only because both genes are linked to the same chemical, so the cited papers may not show a direct effect.

IGLV1-51 has its state changed by SLC8A1 [PMID 10329968, 23896426].
IGLV1-51 is affected by aristolochic acid A [PMID 33212167]; nickel atom.